MNXR156570: Long O-antigen group O:65 export

Reaction: Periplasmic lipopolysaccharide group O:65 with a long O antigen polysaccharide [side 1] = Periplasmic lipopolysaccharide group O:65 with a long O antigen polysaccharide [side 2]
Mass and charge balanced. Transport between compartments.
Compounds:
- Periplasmic lipopolysaccharide group O:65 with a long O antigen polysaccharide (MNXM1092190; biggM:LPS65__L)

The same reaction in each source database:
- BiGG EX_LPS65__L_e (Long O-antigen group O:65 export): Periplasmic lipopolysaccharide group O:65 with a long O antigen polysaccharide [model boundary] = Periplasmic lipopolysaccharide group O:65 with a long O antigen polysaccharide [extracellular]
- BiGG LPS65TL (Long O-antigen group O:65 periplasmic translocase via ABC transporter): Periplasmic lipopolysaccharide group O:65 with a long O antigen polysaccharide [extracellular] = Periplasmic lipopolysaccharide group O:65 with a long O antigen polysaccharide [periplasm]
